Pathophysiology of allergic contact dermatitis (ACD)
Dendritic Epidermal T Cells in Allergic Contact Dermatitis. Veronika Mraz, et al. Front Immunol. 2020;11:874. PMC7248261, F1

Pathophysiology of allergic contact dermatitis (ACD). After penetrating the skin, contact allergens react with or modify self-proteins into immunogenic proteins. Contact allergen-stressed KC produce profound amount of IL-1β and IL-18 and activated DETC produce IL-17A and IFN-γ. Simultaneously, APC are activated and can subsequently carry contact allergen-modified self-protein-MHC complexes to the dLN, where the priming of naïve T cells occur. Activated CD8+ T cells undergo clonal expansion and several memory subsets are developed. One specific subset of memory CD8+ T cells e.g., TRM cells migrates back to the site of primary allergen exposure. At the second exposure to the contact allergen, a faster and stronger inflammatory response is induced. Activated DETC and TRM cells produce significant amounts of IL-17A and IFN-γ and stressed KC produce large amounts of IL-1β. Additionally, TRM cells can induce apoptosis in allergen-modified KC via either the Fas-FasL-dependent or the perforin-dependent pathway. DETC, dendritic epidermal γδ T cell; APC, antigen presenting cell; TRM cells, tissue-resident memory T cells; KC, keratinocyte.

Possible Homo sapiens genes, matched automatically to the figure's text: APC, IL1B, IFNG
